SMCO2 (Homo sapiens): relations recorded in Comparative Toxicogenomics Database

SMCO2 is affected by 17beta-estradiol [PMID 23019147]; N(alpha)-methyl-L-tryptophan [PMID 31054353]; aflatoxin B1 [PMID 30157460]; disodium selenite [PMID 18175754]; paracetamol [PMID 26690555, 33387578]; sodium arsenite [PMID 34032870].